RHEA:42620: ureidoacrylate amidohydrolase

Enzyme classification: EC 3.5.1.110, ureidoacrylate amidohydrolase
Equation: (Z)-2-methylureidoacrylate + H2O + H(+) = (Z)-2-methylaminoacrylate + NH4(+) + CO2
Left side:
- (Z)-2-methylureidoacrylate: CHEBI:143783; formula C5H7N2O3, charge -1; SMILES C/C(=C/NC(N)=O)C(=O)[O-]
- H2O [water]: CHEBI:15377; formula H2O, charge 0; SMILES O
- H(+) [hydron]: CHEBI:15378; formula H, charge 1; SMILES [H+]
Right side:
- (Z)-2-methylaminoacrylate [(Z)-3-amino-2-methylacrylate]: CHEBI:145735; formula C4H6NO2, charge -1; SMILES C/C(=C/N)C(=O)[O-]
- NH4(+) [ammonium]: CHEBI:28938; formula H4N, charge 1; SMILES [NH4+]
- CO2 [carbon dioxide]: CHEBI:16526; formula CO2, charge 0; SMILES O=C=O
Reaction SMILES (left to right): C/C(=C/NC(N)=O)C(=O)[O-].[H]O[H].[H+]>>C/C(=C/N)C(=O)[O-].[H][N+]([H])([H])[H].O=C=O
Status: approved, chemically balanced.
Cross-references: EcoCyc RXN-12895; MetaCyc RXN-12895; KEGG R09950
Comment: Multi-step reaction: RHEA:31595 and RHEA:15649

Enzymes curated in Swiss-Prot (65 proteins, 65 organisms):
- Escherichia coli (strain K12): rutB, Ureidoacrylate amidohydrolase RutB (P75897; experimental; PMID:20400551)
- Acinetobacter baylyi (strain ATCC 33305 / BD413 / ADP1): rutB, Ureidoacrylate amidohydrolase RutB (Q6FFZ6; by sequence model)
- Agrobacterium fabrum (strain C58 / ATCC 33970) (Agrobacterium tumefaciens (strain C58)): rutB, Ureidoacrylate amidohydrolase RutB (P58760; by sequence model)
- Azorhizobium caulinodans (strain ATCC 43989 / DSM 5975 / JCM 20966 / LMG 6465 / NBRC 14845 / NCIMB 13405 / ORS 571): rutB, Ureidoacrylate amidohydrolase RutB (A8IAC9; by sequence model)
- Caulobacter segnis (strain ATCC 21756 / DSM 7131 / JCM 7823 / NBRC 15250 / LMG 17158 / TK0059) (Mycoplana segnis): rutB, Ureidoacrylate amidohydrolase RutB (D5VGV1; by sequence model)
- Caulobacter sp. (strain K31): rutB, Ureidoacrylate amidohydrolase RutB (B0SW60; by sequence model)
- Caulobacter vibrioides (strain ATCC 19089 / CIP 103742 / CB 15) (Caulobacter crescentus): rutB, Ureidoacrylate amidohydrolase RutB (Q9A4N5; by sequence model)
- Caulobacter vibrioides (strain NA1000 / CB15N) (Caulobacter crescentus): rutB, Ureidoacrylate amidohydrolase RutB (B8H1Q1; by sequence model)
- Cronobacter sakazakii (strain ATCC BAA-894) (Enterobacter sakazakii): rutB, Ureidoacrylate amidohydrolase RutB (A7ME53; by sequence model)
- Cronobacter turicensis (strain DSM 18703 / CCUG 55852 / LMG 23827 / z3032): rutB, Ureidoacrylate amidohydrolase RutB (C9Y0S6; by sequence model)
- Enterobacter cloacae subsp. cloacae (strain ATCC 13047 / DSM 30054 / NBRC 13535 / NCTC 10005 / WDCM 00083 / NCDC 279-56): rutB, Ureidoacrylate amidohydrolase RutB (D5CE33; by sequence model)
- Enterobacter sp. (strain 638): rutB, Ureidoacrylate amidohydrolase RutB (A4W924; by sequence model)
- Escherichia coli (strain 55989 / EAEC): rutB, Ureidoacrylate amidohydrolase RutB (B7LFC1; by sequence model)
- Escherichia coli (strain ATCC 33849 / DSM 4235 / NCIMB 12045 / K12 / DH1): rutB, Ureidoacrylate amidohydrolase RutB (C9QZ65; by sequence model)
- Escherichia coli (strain ATCC 8739 / DSM 1576 / NBRC 3972 / NCIMB 8545 / WDCM 00012 / Crooks): rutB, Ureidoacrylate amidohydrolase RutB (B1IV86; by sequence model)
- Escherichia coli (strain B / BL21-DE3): rutB, Ureidoacrylate amidohydrolase RutB (C6EHJ6; by sequence model)
- Escherichia coli (strain B / REL606): rutB, Ureidoacrylate amidohydrolase RutB (C6UFC2; by sequence model)
- Escherichia coli (strain K12 / DH10B): rutB, Ureidoacrylate amidohydrolase RutB (B1X9D2; by sequence model)
- Escherichia coli (strain K12 / MC4100 / BW2952): rutB, Ureidoacrylate amidohydrolase RutB (C4ZQD9; by sequence model)
- Escherichia coli (strain SE11): rutB, Ureidoacrylate amidohydrolase RutB (B6I987; by sequence model)
- Escherichia coli (strain SMS-3-5 / SECEC): rutB, Ureidoacrylate amidohydrolase RutB (B1LIZ4; by sequence model)
- Escherichia coli (strain UTI89 / UPEC): rutB, Ureidoacrylate amidohydrolase RutB (Q1RDK6; by sequence model)
- Escherichia coli O103:H2 (strain 12009 / EHEC): rutB, Ureidoacrylate amidohydrolase RutB (C8U5H3; by sequence model)
- Escherichia coli O111:H- (strain 11128 / EHEC): rutB, Ureidoacrylate amidohydrolase RutB (C8UMM7; by sequence model)
- Escherichia coli O127:H6 (strain E2348/69 / EPEC): rutB, Ureidoacrylate amidohydrolase RutB (B7UNZ4; by sequence model)
- Escherichia coli O139:H28 (strain E24377A / ETEC): rutB, Ureidoacrylate amidohydrolase RutB (A7ZKB6; by sequence model)
- Escherichia coli O150:H5 (strain SE15): rutB, Ureidoacrylate amidohydrolase RutB (D2NGI8; by sequence model)
- Escherichia coli O157:H7: rutB, Ureidoacrylate amidohydrolase RutB (Q8XAU3; by sequence model)
- Escherichia coli O157:H7 (strain EC4115 / EHEC): rutB, Ureidoacrylate amidohydrolase RutB (B5YU52; by sequence model)
- Escherichia coli O157:H7 (strain TW14359 / EHEC): rutB, Ureidoacrylate amidohydrolase RutB (C6UPN3; by sequence model)
- Escherichia coli O17:K52:H18 (strain UMN026 / ExPEC): rutB, Ureidoacrylate amidohydrolase RutB (B7N3G7; by sequence model)
- Escherichia coli O18:K1:H7 (strain IHE3034 / ExPEC): rutB, Ureidoacrylate amidohydrolase RutB (D5CZH1; by sequence model)
- Escherichia coli O1:K1 / APEC: rutB, Ureidoacrylate amidohydrolase RutB (A1A9R6; by sequence model)
- Escherichia coli O26:H11 (strain 11368 / EHEC): rutB, Ureidoacrylate amidohydrolase RutB (C8TNC1; by sequence model)
- Escherichia coli O44:H18 (strain 042 / EAEC): rutB, Ureidoacrylate amidohydrolase RutB (D3H124; by sequence model)
- Escherichia coli O45:K1 (strain S88 / ExPEC): rutB, Ureidoacrylate amidohydrolase RutB (B7MIF8; by sequence model)
- Escherichia coli O55:H7 (strain CB9615 / EPEC): rutB, Ureidoacrylate amidohydrolase RutB (D3QPK4; by sequence model)
- Escherichia coli O6:H1 (strain CFT073 / ATCC 700928 / UPEC): rutB, Ureidoacrylate amidohydrolase RutB (Q8FJ42; by sequence model)
- Escherichia coli O6:K15:H31 (strain 536 / UPEC): rutB, Ureidoacrylate amidohydrolase RutB (Q0TJ56; by sequence model)
- Escherichia coli O7:K1 (strain IAI39 / ExPEC): rutB, Ureidoacrylate amidohydrolase RutB (B7NLB5; by sequence model)
- Escherichia coli O8 (strain IAI1): rutB, Ureidoacrylate amidohydrolase RutB (B7M8Z6; by sequence model)
- Escherichia coli O81 (strain ED1a): rutB, Ureidoacrylate amidohydrolase RutB (B7MTF4; by sequence model)
- Escherichia coli O9:H4 (strain HS): rutB, Ureidoacrylate amidohydrolase RutB (A7ZYW6; by sequence model)
- Haliangium ochraceum (strain DSM 14365 / JCM 11303 / SMP-2): rutB, Ureidoacrylate amidohydrolase RutB (D0LI56; by sequence model)
- Klebsiella pneumoniae subsp. pneumoniae (strain ATCC 700721 / MGH 78578): rutB, Ureidoacrylate amidohydrolase RutB (A6T7A1; by sequence model)
- Klebsiella variicola (strain 342) (Klebsiella pneumoniae): rutB, Ureidoacrylate amidohydrolase RutB (B5XXN1; by sequence model)
- Klebsiella variicola (strain At-22): rutB, Ureidoacrylate amidohydrolase RutB (D3RKL1; by sequence model)
- Methylobacterium radiotolerans (strain ATCC 27329 / DSM 1819 / JCM 2831 / NBRC 15690 / NCIMB 10815 / 0-1): rutB, Ureidoacrylate amidohydrolase RutB (B1M6B8; by sequence model)
- Methylorubrum extorquens (strain ATCC 14718 / DSM 1338 / JCM 2805 / NCIMB 9133 / AM1) (Methylobacterium extorquens): rutB, Ureidoacrylate amidohydrolase RutB (C5B0U8; by sequence model)
- Methylorubrum extorquens (strain CM4 / NCIMB 13688) (Methylobacterium extorquens): rutB, Ureidoacrylate amidohydrolase RutB (B7KWT6; by sequence model)
- Methylorubrum extorquens (strain DSM 6343 / CIP 106787 / DM4) (Methylobacterium extorquens): rutB, Ureidoacrylate amidohydrolase RutB (C7CM35; by sequence model)
- Methylorubrum extorquens (strain PA1) (Methylobacterium extorquens): rutB, Ureidoacrylate amidohydrolase RutB (A9W3I0; by sequence model)
- Methylorubrum populi (strain ATCC BAA-705 / NCIMB 13946 / BJ001) (Methylobacterium populi): rutB, Ureidoacrylate amidohydrolase RutB (B1ZB16; by sequence model)
- Pantoea ananatis (strain LMG 20103): rutB, Ureidoacrylate amidohydrolase RutB (D4GEU5; by sequence model)
- Pseudomonas savastanoi pv. phaseolicola (strain 1448A / Race 6) (Pseudomonas syringae pv. phaseolicola (strain 1448A / Race 6)): rutB, Ureidoacrylate amidohydrolase RutB (Q48MQ5; by sequence model)
- Pseudomonas syringae pv. syringae (strain B728a): rutB, Ureidoacrylate amidohydrolase RutB (Q4ZXR8; by sequence model)
- Rhizobium rhizogenes (strain K84 / ATCC BAA-868) (Agrobacterium radiobacter): rutB, Ureidoacrylate amidohydrolase RutB (B9JLT8; by sequence model)
- Serratia proteamaculans (strain 568): rutB, Ureidoacrylate amidohydrolase RutB (A8GCT5; by sequence model)
- Shigella flexneri: rutB, Ureidoacrylate amidohydrolase RutB (Q83RV3; by sequence model)
- Shigella flexneri serotype 5b (strain 8401): rutB, Ureidoacrylate amidohydrolase RutB (Q0T623; by sequence model)
- Shigella flexneri serotype X (strain 2002017): rutB, Ureidoacrylate amidohydrolase RutB (D2AC42; by sequence model)
- Shigella sonnei (strain Ss046): rutB, Ureidoacrylate amidohydrolase RutB (Q3Z3A3; by sequence model)
- Stutzerimonas stutzeri (strain A1501) (Pseudomonas stutzeri): rutB, Ureidoacrylate amidohydrolase RutB (A4VQH5; by sequence model)
- Variovorax paradoxus (strain S110): rutB, Ureidoacrylate amidohydrolase RutB (C5CN80; by sequence model)
- Yersinia enterocolitica serotype O:8 / biotype 1B (strain NCTC 13174 / 8081): rutB, Ureidoacrylate amidohydrolase RutB (A1JMX8; by sequence model)

Literature: PMID:20400551
